plant sterol biosynthesis

Organism: Arabidopsis thaliana
Source: AraCyc 15.0

Steps:
[epoxysqualene biosynthesis]
1. 2 (2E,6E)-farnesyl diphosphate + NAD(P)H + H+ => squalene + 2 diphosphate + NAD(P)+ (EC 2.5.1.21; RXN-13162)
   enzyme: squalene synthase, encoded by SQS2 (AT4G34650.1), SQS1 (AT4G34640.1); evidence: computational
2. squalene + oxygen + a reduced [NADPH-hemoprotein reductase] => (3S)-2,3-epoxy-2,3-dihydrosqualene + H2O + an oxidized [NADPH-hemoprotein reductase] (EC 1.14.14.17; SQUALENE-MONOOXYGENASE-RXN)
   enzyme: squalene monooxygenase, encoded by SQE1 (AT1G58440.1); evidence: experimental, PMID 17426032
   enzyme: squalene epoxidase, encoded by SQE1 (AT1G58440.1), SQE2 (AT2G22830.1), SQE3 (AT4G37760.1); evidence: experimental, PMID 17426032
   enzyme: squalene monooxygenase, encoded by AT5G24160.1, AT5G24140.1, AT5G24155.1; evidence: computational
   enzyme: squalene monooxygenase, encoded by AT5G24150.1; evidence: computational, PMID 10350086
3. (3S)-2,3-epoxy-2,3-dihydrosqualene => cycloartenol (EC 5.4.99.8; CYCLOARTENOL-SYNTHASE-RXN)
   enzyme: cycloartenol synthase, encoded by LUP1 (AT1G78970.2); evidence: computational
   enzyme: cycloartenol synthase, encoded by CAS1 (AT2G07050.1); evidence: experimental, PMID 7505443. Note: NIL  CAS1 was expressed in the Δerg7 yeast strain lacking lanosterol synthase (which comigrates with cycloartenol on TLC). Homogenates of the transformed yeast were able to cyclize epoxysqualene to cycloartenol. To date no structural information has been made available concerning this enzyme.
4. S-adenosyl-L-methionine + cycloartenol => H+ + S-adenosyl-L-homocysteine + 24-methylenecycloartanol (EC 2.1.1.41; RXN-4021)
   enzyme: sterol methyltransferase, encoded by SMT2 (AT1G20330.1); inhibited by 24-ethylidenelophenol (competitive), 24-methylenecycloartanol (competitive), sitosterol (competitive); Km cycloartenol 35 µM; located in endoplasmic reticulum; evidence: experimental, PMID 14622971. Note: 24-methylenecycloartenol, 24-ethylidenelophenol and sitosterol were shown to be competitive inhibitors against cycloartenol with resepctive Ki of 250 μM, 50 μM and 200 μM respectively [PMID 14622971]. SMT2 was shown to have a pH optimum occurring in the range 7.5-8.0 and an optimal temperature in the range of 32-40C [PMID 14622971].
   enzyme: sterol methyltransferase, encoded by SMT1 (AT5G13710.1); evidence: experimental, PMID 10852933. Note: Arabidopsis mutants deficient in SMT1 accumulate cholesterol at the expense of sitosterol [PMID 10852933]
5. 24-methylenecycloartanol + NADH + oxygen + H+ => 4α-hydroxymethyl,4β,14α-dimethyl-9β,19-cyclo-5α-ergost-24(24^1)-en-3β-ol + NAD+ + H2O (EC 1.14.13; RXN-11926)
   enzyme: 24-methylenecycloartanol 4α-methyl oxidase, encoded by AT4G12110.1; evidence: author statement, PMID 14653780
6. 4α-hydroxymethyl,4β,14α-dimethyl-9β,19-cyclo-5α-ergost-24(24^1)-en-3β-ol + NADH + oxygen + H+ => 4α-formyl,4β,14α-dimethyl-9β,19-cyclo-5α-ergost-24(24^1)-en-3β-ol + NAD+ + 2 H2O (EC 1.14.13; RXN-11925)
   enzyme: 4α-hydroxymethyl,4β,14α-dimethyl-9β,19-cyclo-5α-ergost-24(24^1)-en-3β-ol-4α-methyl oxidase, encoded by AT4G12110.1; evidence: author statement, PMID 14653780
7. 4α-formyl,4β,14α-dimethyl-9β,19-cyclo-5α-ergost-24(24^1)-en-3β-ol + NADH + oxygen => 4α-carboxy-4β,14α-dimethyl-9β,19-cyclo-5α-ergost-24(24^1)-en-3β-ol + NAD+ + H2O (EC 1.14.13; RXN-11927)
   enzyme: 4α-formyl,4β,14α-dimethyl-9β,19-cyclo-5α-ergost-24(24^1)-en-3β-ol-4α-methyl oxidase, encoded by AT4G12110.1; evidence: author statement, PMID 14653780
8. 4α-carboxy-4β,14α-dimethyl-9β,19-cyclo-5α-ergost-24(24^1)-en-3β-ol + NAD+ => cycloeucalenone + NADH + CO2 (EC 1.1.1; RXN-11928)
   enzyme: 3β-hydroxysteroid dehydrogenase / C4-decarboxylase, encoded by AT3BETAHSD/D1 (AT1G47290.2); evidence: experimental, PMID 16835224
   enzyme: 3β-hydroxysteroid dehydrogenase/C4-decarboxylase, encoded by AT3BETAHSD/D2 (AT2G26260.1); evidence: experimental, PMID 16835224
   enzyme: 3β-hydroxysteroid dehydrogenase/C4-decarboxylase, encoded by AT2G33630.1; evidence: computational
9. cycloeucalenone + NADPH + H+ => cycloeucalenol + NADP+ (EC 1.1.1; RXN-11929)
   no enzyme is linked to this step in the database
10. cycloeucalenol => obtusifoliol (EC 5.5.1.9; CYCLOEUCALENOL-CYCLOISOMERASE-RXN)
   enzyme: cycloeucalenol cycloisomerase, encoded by CPI1 (AT5G50375.2); evidence: experimental, PMID 10788449. Note: NIL  The enzyme was not purified to homogeniety. No enzymatic characteristics have been described to date.
11. 3 NADPH + 3 oxygen + obtusifoliol + 2 H+ => 4 H2O + 3 NADP+ + formate + 4α-methyl-5α-ergosta-8,14,24(28)-trien-3β-ol (EC 1.14.13.70; 1.14.13.70-RXN)
   enzyme: obtusifoliol 14α-demethylase, encoded by CYP51G1 (AT1G11680.1); evidence: experimental, PMID 11437378. Note: Whereas no enzymatic data is currently available for this enzyme, it has been shown that when an antisense CYP51G1 was introduced into Arabidopsis, the obtusifoliol content of the transformed plants increased whereas campesterol and campestanol levels remained unchanged [PMID 11437378]. Additionally, CYP51 was shown to complement the yeast Δerg11 strain clearly indicating that CYP51 possesses sterol 14α-demethylase activity. More comprehensive enzymatic data was obtained from the study of obtusifoliol-14α-demethylase.
   enzyme: sterol 14-demethylase, encoded by AT3G04030.3, AT5G18240.1, AT1G69580.2; evidence: computational
   enzyme: obtusifoliol-14α-demethylase, encoded by AT5G45580.2; evidence: computational
12. 4α-methyl-5α-ergosta-8,14,24(28)-trien-3β-ol + NADPH + H+ => 4α-methyl-5α-ergosta-8,24-dien-3β-ol + NADP+ (EC 1.3.1.70; RXN-4144)
   enzyme: Δ14-sterol reductase, encoded by FK (AT3G52940.1); evidence: experimental, PMID 10859166, 12100483, 15078327. Note: NIL  15-Azasterol is an inhibitor of C-14 reductases.
13. 4α-methyl-5α-ergosta-8,24-dien-3β-ol => 24-methylenelophenol (EC 5.3.3.5; RXN-4161)
   enzyme: Δ8-Δ7-sterol isomerase, encoded by HYD1 (AT1G20050.1); evidence: computational, experimental, PMID 9862498, 12034894. Note: NIL  A purified form of this protein has not been described at the time of this review.
14. S-adenosyl-L-methionine + 24-methylenelophenol => H+ + 24-ethylidenelophenol + S-adenosyl-L-homocysteine (EC 2.1.1.143; 2.1.1.143-RXN)
   enzyme: sterol methyltransferase, encoded by SMT3 (AT1G76090.1); evidence: experimental, PMID 12215504. Note: SMT3 is highly homologous to sterol methyltransferase, acts on the same substrate and exhibits similar but distinguishable expression patterns, suggesting that the two proteins are functionally redundant [PMID 12215504]. This is supported by the fact that when expressed in SMT2-mutant Arabidopsis plants, SMT3 rescues the mutant phenotype. At the time of this review, no specific enzymatic data is available concerning this protein.
   enzyme: sterol methyltransferase, encoded by SMT2 (AT1G20330.1); inhibited by 24-ethylidenelophenol (competitive), 24-methylenecycloartanol (competitive), sitosterol (competitive); Km cycloartenol 35 µM; located in endoplasmic reticulum; evidence: experimental, PMID 14622971. Note: 24-methylenecycloartenol, 24-ethylidenelophenol and sitosterol were shown to be competitive inhibitors against cycloartenol with resepctive Ki of 250 μM, 50 μM and 200 μM respectively [PMID 14622971]. SMT2 was shown to have a pH optimum occurring in the range 7.5-8.0 and an optimal temperature in the range of 32-40C [PMID 14622971].
   enzyme: 24-methylenelophenol-C24-methyltransferase, encoded by SMT2 (AT1G20330.1); Km 24-methylenelophenol 28 µM; located in endoplasmic reticulum; evidence: experimental, PMID 12215504, 11319028. Note: The acceptability of several substrate was tested and showed that the hydroxyl group at position C-3 of the substrates in the nucleus is essential to activity. Comparatively, methyl groups at position C-4 (which can interfere with the hydrogen bonding ability of the 3-hydroxyl group) had little effect on affinity of SMT2 for the substrates. The Δ24-bond in the side chain of the substrate was also shown to be essential to activity [PMID 14622971]. SMT2 was shown to have a pH optimum occurring in the range 7.5-8.0 and an optimal temperature in the range of 32-40C [PMID 14622971].
15. 24-ethylidenelophenol + NADH + oxygen + H+ => 4α-hydroxymethyl-stigmasta-7,24(24^1)-dien-3β-ol + NAD+ + H2O (EC 1.14.13; RXN-11935)
   enzyme: 24-ethylidenelophenol 4α-methyl oxidase, encoded by AT1G07420.1; evidence: author statement, experimental, PMID 11707264, 14653780
   enzyme: 4α-methyl-δ7-sterol-4α-methyl oxidase, encoded by AT2G29390.1; evidence: computational
16. 4α-hydroxymethyl-stigmasta-7,24(24^1)-dien-3β-ol + NADH + oxygen + H+ => 4α-formyl-stigmasta-7,24(24^1)-dien-3β-ol + NAD+ + 2 H2O (EC 1.14.13; RXN-11936)
   enzyme: 4α-hydroxymethyl-stigmasta-7,24(24^1)-dien-3β-ol-methyl oxidase, encoded by AT1G07420.1; evidence: author statement, experimental, PMID 14653780, 11707264
   enzyme: 4α-methyl-δ7-sterol-4α-methyl oxidase, encoded by AT2G29390.1; evidence: computational
17. 4α-formyl-stigmasta-7,24(24^1)-dien-3β-ol + NADH + oxygen => 4α-carboxy-stigmasta-7,24(24^1)-dien-3β-ol + NAD+ + H2O (EC 1.14.13; RXN-11937)
   enzyme: 4α-methyl-δ7-sterol-4α-methyl oxidase, encoded by AT2G29390.1; evidence: computational
   enzyme: 4α-formyl-stigmasta-7,24(24^1)-dien-3β-ol-methyl oxidase, encoded by AT1G07420.1; evidence: author statement, experimental, PMID 11707264, 14653780
18. 4α-carboxy-stigmasta-7,24(24^1)-dien-3β-ol + NAD+ => avenastenone + NADH + CO2 (EC 1.1.1; RXN-11938)
   enzyme: 4α-carboxy-stigmasta-7,24(24^1)-dien-3β-ol dehydrogenase/C4-decarboxylase, encoded by AT3BETAHSD/D2 (AT2G26260.1), AT3BETAHSD/D1 (AT1G47290.2); evidence: experimental, PMID 16835224
   enzyme: 4α-carboxy-stigmasta-7,24(24^1)-dien-3β-ol dehydrogenase/C4-decarboxylase, encoded by AT2G33630.1; evidence: computational
19. avenastenone + NADPH + H+ => avenasterol + NADP+ (EC 1.1.1; RXN-11939)
   no enzyme is linked to this step in the database
20. avenasterol + 2 ferrocytochrome b5 + oxygen + 2 H+ => 5-dehydroavenasterol + 2 ferricytochrome b5 + 2 H2O (EC 1.14.19.20; RXN-4209)
   enzyme: C-5 sterol desaturase, encoded by AT3G02590.1
   enzyme: Δ7-sterol-C5-desaturase, encoded by DWF7 (AT3G02580.1); evidence: experimental, PMID 10344195. Note: NIL  Although episterol is thought to be the primary substrate for STE1, it can also convert avenasterol [PMID 10344195]
21. 5-dehydroavenasterol + NADPH + H+ => isofucosterol + NADP+ (EC 1.3.1.21; RXN-4210)
   enzyme: 5-dehydroavenasterol Δ7 reductase, encoded by DWF5 (AT1G50430.1); evidence: author statement, PMID 12215500, 11319028
22. isofucosterol => Δ24-25-sitosterol (RXN-4221)
   enzyme: isofucosterol isomerase, encoded by DWF1 (AT3G19820.1); evidence: experimental, PMID 9761794
23. Δ24-25-sitosterol + H+ + NADPH => sitosterol + NADP+ (RXN-4224)
   enzyme: Δ24-25-sitosterol reductase, encoded by DWF1 (AT3G19820.1); evidence: experimental, PMID 9761794
24. sitosterol + NADPH + H+ + oxygen => stigmasterol + NADP+ + 2 H2O (EC 1.14.19.41; RXN-4243)
   enzyme: C-22 sterol desaturase, encoded by CYP710A1 (AT2G34500.1); Km sitosterol 1 µM; evidence: experimental, PMID 16531502
   enzyme: C-22 sterol desaturase, encoded by AT2G28850.1, AT2G28860.1; evidence: computational
   enzyme: C-22 sterol desaturase, encoded by CYP710A2 (AT2G34490.1); evidence: experimental, PMID 16531502. Note: The activity of stigmasterol production has been determined to be 0.0027 nmol.nmol^-1 P450.min-1 [PMID 16531502].
25. 24-methylenelophenol + oxygen + NADH + H+ => 4α-hydroxymethyl-ergosta-7,24(24^1)-dien-3β-ol + NAD+ + H2O (EC 1.14.13; RXN-11930)
   enzyme: 24-methylenelophenol methyl oxidase, encoded by AT1G07420.1; evidence: author statement, PMID 14653780
   follows step 13
26. 4α-hydroxymethyl-ergosta-7,24(24^1)-dien-3β-ol + oxygen + NADH + H+ => 4α-formyl-ergosta-7,24(24^1)-dien-3β-ol + NAD+ + 2 H2O (EC 1.14.13; RXN-11931)
   no enzyme is linked to this step in the database
27. 4α-formyl-ergosta-7,24(24^1)-dien-3β-ol + oxygen + NADH => 4α-carboxy-ergosta-7,24(24^1)-dien-3β-ol + NAD+ + H2O (EC 1.14.13; RXN-11932)
   enzyme: 4α-formyl-ergosta-7,24(24^1)-dien-3β-ol-methyl oxidase, encoded by AT1G07420.1; evidence: author statement, PMID 14653780
28. 4α-carboxy-ergosta-7,24(24^1)-dien-3β-ol + NAD+ => episterone + NADH + CO2 (EC 1.1.1; RXN-11933)
   enzyme: 3β-hydroxysteroid dehydrogenase/C4-decarboxylase, encoded by AT3BETAHSD/D2 (AT2G26260.1); evidence: author statement, PMID 16835224
   enzyme: 4α-carboxy-ergosta-7,24(24^1)-dien-3β-ol hydroxysteroid dehydrogenase / C4-decarboxylase, encoded by AT3BETAHSD/D1 (AT1G47290.2); evidence: author statement, PMID 16835224
29. episterone + NADPH + H+ => episterol + NADP+ (EC 1.1.1; RXN-11934)
   no enzyme is linked to this step in the database
30. episterol + oxygen + 2 ferrocytochrome b5 + 2 H+ => ergosta-5,7,24(28)-trien-3β-ol + 2 H2O + 2 ferricytochrome b5 (EC 1.14.19.20; RXN3O-218)
   enzyme: Δ7-sterol-C5-desaturase, encoded by DWF7 (AT3G02580.1); evidence: experimental, PMID 10344195. Note: NIL  Although episterol is thought to be the primary substrate for STE1, it can also convert avenasterol [PMID 10344195]
   enzyme: C-5 sterol desaturase, encoded by AT3G02590.1
31. ergosta-5,7,24(28)-trien-3β-ol + NADPH + H+ => 24-methylenecholesterol + NADP+ (EC 1.3.1.21; RXN-707)
   enzyme: 5-dehydroepisterol Δ7 reductase, encoded by DWF5 (AT1G50430.1); evidence: experimental, PMID 10758495, 8631902. Note: No purified form of this enzyme has been described at the time of this review.
32. 24-methylenecholesterol => 24-methyldesmosterol (RXN-4222)
   enzyme: 24-methylenecholesterol isomerase, encoded by DWF1 (AT3G19820.1); evidence: experimental, PMID 9761794
33. 24-methyldesmosterol + a reduced electron acceptor => 24-epi-campesterol + an oxidized electron acceptor (EC 1.3; RXN-8353)
   no enzyme is linked to this step in the database
34. 24-epi-campesterol + NADPH + H+ + oxygen => brassicasterol + NADP+ + 2 H2O (EC 1.14.19.41; RXN-8352)
   enzyme: 24-epi-campsterol desaturase, encoded by CYP710A1 (AT2G34500.1); evidence: computational
   enzyme: AT2G28850.1, encoded by AT2G28850.1; evidence: computational
   enzyme: AT2G28860.1, encoded by AT2G28860.1; evidence: computational
   enzyme: C-22 sterol desaturase, encoded by CYP710A2 (AT2G34490.1); evidence: experimental, PMID 16531502. Note: The activity of brassicasterol production has been determined to be 0.028 nmol.nmol^-1 P450.min-1 [PMID 16531502].
35. H+ + 24-methyldesmosterol + NADPH => campesterol + NADP+ (EC 1.3; RXN-708)
   enzyme: 24-methylenecholesterol reductase, encoded by DWF1 (AT3G19820.1); evidence: experimental, PMID 9761794
   follows step 32
36. campesterol + NADP+ => H+ + crinosterol + NADPH (EC 1.3.1; RXN-4242)
   no enzyme is linked to this step in the database

Genes (36): SQS2, SQS1, XF1, SQE2, SQE6, SQP1, SQP2, SQE3, AT5G24155, LUP1, CAS1, SMT2, SMT1, SMO1-1, 3BETAHSD/D1, 3BETAHSD/D2, AT2G33630, CPI1, CYP51G1, MYR2, MYR1, AT1G69580, AT5G45580, FK, HYD1, SMT3, SMO2-1, SMO2-2, AT3G02590, STE1, DWF5, DWF1, CYP710A1, CYP710A3, CYP710A2, CYP710A4

Identifier: PWY-2541
Pathway class: Triterpenoid Biosynthesis; Sterol Biosynthesis
Sub-pathways: epoxysqualene biosynthesis
Linked pathways: (2E,6E)-farnesyl diphosphate -> trans, trans-farnesyl diphosphate biosynthesis; campesterol -> brassinosteroid biosynthesis II -> brassinosteroid biosynthesis I
Evidence: experimental
References: PMID 15377227, 9927639, 15078327, 10356290, 12215500, 11319028, 12100483

Summary:
General Background

Sterols are isoprenoid-derived molecules that have essential functions in eukaryotes in general, and in higher plants in particular. In vertebrates cholesterol is by far the major sterol, whereas a mixture of various sterols is present in higher plants: sitosterol (usually predominant), stigmasterol, campesterol, isofucosterol, brassicasterol and cholesterol. Sterols are present in three forms: free sterols (the major form with a free 3β-hydroxyl), steryl esters and steryl glucosides. Free sterols are integral components of the membrane lipid bilayer and thus interact with some molecular species of phosphoglycero(sphingo) lipids. The extent of this interaction plays a functional role in the regulation of membrane fluidity and permeability. Sterols have also been shown to play important roles in embryonic development of vertebrates and the formation of membrane microdomains (rafts), which may constitute signaling centers for multiple pathways [PMID 11278759]. Finally, sterols are precursors of compounds with a high physiological activity such as brassinosteroids, an important class of plant hormones involved in growth and development [PMID 8602526], ecdysteroids in invertebrates [PMID 7791536] and plants, and antheridiol and oogoniols, sexual pheromones of aquatic fungi belonging to the saprolegniale class [PMID 1913877].

In plants:

The sterol biosynthesis pathway is essentially linear until reaching 24-methylene lophenol, with a bifurcation downstream of this compound that results in two main pathways leading to 24-methyl- and 24-ethyl-sterols. The simplicity of this pathway is essentially due to i) the relatively high substrate specificity of most enzymes from the postsqualene segment of the biosynthetic chain and ii) to the channeling of substrates/products through microdomains of the endoplasmic reticulum [PMID 15377227]. A number of minor sterols have been detected suggesting that in addition to the main sterol biosynthesis pathway depicted here a number of side pathways exist. Those compounds remain largely undetected until sterol biosynthesis inhibitors are used or genes encoding various enzymes of the biosynthesis pathways are mutated. Our knowledge of the sterol biosynthesis pathway in plants results largely from the study of Arabidopsis thaliana mutants and through detecting the accumulated intermediates and/or functional complementation of the mutant phenotypes with wild type genes.

Key Notes on the Enzymes:

i) Of the many enzymes involved in the sterol biosynthesis pathway, very few have been purified to homogeneity. Nonetheless many genes encoding those proteins have been cloned in Arabidopsis and have been expressed in heterologous systems where the substrate specificity of the corresponding enzymes has been assessed (see individual comments on particular enzymes). 

ii) One of the major rate-limiting steps of this pathway is the C-24 methylation of cycloartenol catalyzed by sterol methyltransferases 1 (SMT1).

 iii) The obtusifoliol 14α-demethylase OBT14DM (CYP51) from Zea mays (corn) has been described as a major potential herbicide target.
